Pathway figure: BMP2 signaling pathway resulting in osteogenesis or adipogenesis
Paper: Inhibition of CK2 binding to BMPRIa induces C2C12 differentiation into osteoblasts and adipocytes. Oleksandra Moseychuk, et al. J Cell Commun Signal. 2013 Dec;7(4):265-278. PMC3889251, Fig. 1
Text mining of the figure suggests these Homo sapiens genes: BMP2, BMPR1A, TAB1, TF, ATF2

Caption: BMP2 signaling pathway resulting in osteogenesis or adipogenesis. a Ligand binding to BMPRIa and BMPRII results in the release of CK2, followed by phosphorylation of BMPRIa by a constitutively active BMPRII, leading to signaling. b Signaling via Smad1, 5, and 8, ERK, PI3K, JNK, p38, and NF-kB results in osteogenesis. c Activation of Smad1, 5, and 8 and p38 pathways are implicated in adipogenesis
